# D-Lysine <=> 6-Amino-2-oxohexanoate
KEGG reaction R13034

Equation:
D-Lysine <=> 6-Amino-2-oxohexanoate

Compounds:
- D-Lysine (C00739, C6H14N2O2)
- 6-Amino-2-oxohexanoate (C03239, C6H11NO3)

Substrate-product pairs:
- D-Lysine / 6-Amino-2-oxohexanoate (RC00006)

Pathways:
- Lysine degradation (map00310)
- Metabolic pathways (map01100)
- Microbial metabolism in diverse environments (map01120)

Modules:
- Lysine degradation, bacteria, L-lysine => D-lysine => succinate (M00960)

Orthologs:
- D-lysine oxidase (amaD, K26064)

Comment:
- D-lysine oxidase
- unclear reaction

References:
- Revelles O et al. Identification of the initial steps in D-lysine catabolism in Pseudomonas putida. J Bacteriol 189:2787-92 (2007) PMID:17259313
